MNXR167948: reaction in the MetaNetX namespace

Reaction: a 1,2-diacyl-sn-glycero-3-phospho-(1D-myo-inositol) + phosphate = a 1,2-diacyl-sn-glycero-3-phospho-(1D-myo-inositol-5-phosphate) + H2O
Mass and charge balanced.
Compounds:
- a 1,2-diacyl-sn-glycero-3-phospho-(1D-myo-inositol) (MNXM1364165; chebi:57880), C11H16O13P*2, charge -1, SMILES [*]C(=O)OC[C@H](COP(=O)([O-])O[C@@H]1[C@H](O)[C@H](O)[C@@H](O)[C@H](O)[C@H]1O)OC([*])=O
- phosphate (MNXM9; chebi:43474), HO4P, charge -2, SMILES [H]OP(=O)([O-])[O-]
- a 1,2-diacyl-sn-glycero-3-phospho-(1D-myo-inositol-5-phosphate) (MNXM1370916; chebi:57795), C11H15O16P2*2, charge -3, SMILES [*]C(=O)OC[C@H](COP(=O)([O-])O[C@H]1[C@H](O)[C@@H](OP(=O)([O-])[O-])[C@H](O)[C@@H](O)[C@H]1O)OC([*])=O
- H2O (WATER; mnx:WATER), H2O, charge 0, SMILES [H]O[H]

The same reaction in each source database:
- Rhea 41147: a 1,2-diacyl-sn-glycero-3-phospho-(1D-myo-inositol-5-phosphate) + H2O = a 1,2-diacyl-sn-glycero-3-phospho-(1D-myo-inositol) + phosphate
